Relations of Saccharomyces cerevisiae O-succinyl-L-homoserine in KEGG, through Pathway Commons
Pathway Commons derived these pairs by rule from the database's reactions. Any PMIDs belong to those reactions, and may not test the pair.

O-succinyl-L-homoserine is used to produce L-selenocystathionine; cystathionine.
O-succinyl-L-homoserine reacts with L-cysteine; L-selenocysteine.